5-oxo-L-proline metabolism

Organisms with evidence: Homo sapiens, Myxococcus xanthus, Staphylococcus aureus, Escherichia coli str. K-12 substr. MG1655, Saccharomyces cerevisiae, Rattus norvegicus
Source: MetaCyc

Identifier: PWY-7942
Synonyms: L-pyroglutamate metabolism
Pathway class: Protein Modification
Expected taxonomic range: Eukaryota; Bacteria; Archaea

Reactions in order:
1. a [protein] with an N-terminal L-glutamate => a [protein] with an N-terminal 5-oxo-L-proline + H2O (RXN-19146; spontaneous)
2. a [protein] with an N-terminal L-glutamine => a [protein] with an N-terminal 5-oxo-L-proline + ammonium (EC 2.3.2.5; RXN-19145; spontaneous)
   enzyme: glutaminyl-peptide cyclotransferase [Homo sapiens], encoded by QPCT (Q16769); located in extracellular space
   enzyme: glutaminyl-peptide cyclotransferase [Myxococcus xanthus], encoded by qpcT (E7FH78)
3. a [protein] with an N-terminal 5-oxo-L-proline + H2O => 5-oxo-L-proline + a peptide (EC 3.4.19.3; PYROGLUTAMYL-PEPTIDASE-I-RXN)
   enzyme: pyroglutamyl-peptidase [Staphylococcus aureus], encoded by pcp (Q53596); inhibited by N-ethylmaleimide, iodoacetamide, p-chloromercuribenzoate
   enzyme: pyroglutamyl-peptidase I [Homo sapiens], encoded by PGPEP1 (Q9NXJ5); inhibited by 2-pyrrolidone, N-ethylmaleimide, Ni2+, Cu2+, Zn2+; located in cytosol, cytoplasm
   follows step 1
4. γ-L-glutamyl 5-phosphate => 5-oxo-L-proline + phosphate + H+ (RXN-19022; spontaneous)
5. glutathione => L-cysteinylglycine + 5-oxo-L-proline (EC 4.3.2.7; RXN-19024)
   enzyme: glutathione-specific γ-glutamylcyclotransferase [Escherichia coli], encoded by chaC (b1218); located in cytosol
   enzyme: glutathione-specific γ-glutamylcyclotransferase [Homo sapiens], encoded by CHAC2 (Q8WUX2); located in cytoplasm
   enzyme: glutathione-specific gamma-glutamylcyclotransferase [Saccharomyces cerevisiae], encoded by GCG1 (YER163C); located in cytoplasm, nucleus
   enzyme: glutathione-specific γ-glutamylcyclotransferase [Homo sapiens], encoded by CHAC1 (Q9BUX1); located in cytosol, Golgi apparatus, cytoplasm
6. 5-oxo-L-proline + 2 H2O + ATP => H+ + L-glutamate + phosphate + ADP (EC 3.5.2.9; 5-OXOPROLINASE-ATP-HYDROLYSING-RXN)
   enzyme: 5-oxoprolinase [Escherichia coli], encoded by pxpC (b0712) + pxpB (b0711) + pxpA (b0713); located in cytosol
   enzyme: 5-oxo-L-prolinase [Rattus norvegicus], encoded by Oplah (P97608); activated by K+ (allosteric), Mg2+ (allosteric)
   enzyme: 5-oxoprolinase [Homo sapiens], encoded by OPLAH (O14841)
   follows step 4, 3

Genes (13): QPCT, qpcT, pcp, PGPEP1, chaC, CHAC2, GCG1, CHAC1, pxpC, pxpB, pxpA, Oplah, OPLAH
